Pathway figure: Citrate cycle genes are up-regulated in the brains of nurse bees
Paper: Insulin signaling is involved in the regulation of worker division of labor in honey bee colonies. Seth A. Ament, et al. Proc Natl Acad Sci U S A. 2008 Mar 18;105(11):4226-4231. PMC2393790, F3
Text mining of the figure suggests these Homo sapiens genes: PC, CS, FH, ACLY, SDHA, DLST, DLD, OGDH

Caption: Citrate cycle genes are up-regulated in the brains of nurse bees. Gene expression in whole brains of nurse bees and foragers was measured on cDNA microarrays (). Expression data were mapped to pathway diagrams compiled by KEGG. P values are based on ANOVA described in ref. . Abbreviations for gene names are based on SwissProt naming conventions. N.S., Not significant.
